Type: protein
Organism: Homo sapiens

Curated causal relations that act on it:
TRPM6 (Transient receptor potential cation channel subfamily M member 6) down-regulates the quantity of [this protein] by phosphorylation.
  Evidence (PMID 24858416; Homo sapiens): We found TRPM6 and [this protein] both autophosphorylate threonine residues, but only TRPM6 crossphosphorylates [this protein], and not the reverse .

Regulated entity: TRPM7
Identifier: Q96QT4
Protein name: Transient receptor potential cation channel subfamily M member 7